Data on one enzyme class from the literature (BRENDA) (part 1 of 2)
Reaction: 6-(N-acetyl-alpha-D-glucosaminyl)-1-phosphatidyl-1D-myo-inositol + H2O = 6-(alpha-D-glucosaminyl)-1-phosphatidyl-1D-myo-inositol + acetate
Natural substrates and products in Trypanosoma brucei: 2-acetamido-2-deoxy-alpha-D-glucopyranosyl-(1->6)-phosphatidylinositol + H2O -> 6-(alpha-D-glucosaminyl)-1-phosphatidyl-1D-myo-inositol + acetate [Abdelwahab 2011]; 6-(N-acetyl-alpha-D-glucosaminyl)-1-phosphatidyl-1D-myo-inositol + H2O -> 6-(alpha-D-glucosaminyl)-1-phosphatidyl-1D-myo-inositol + acetate (the phosphate, 2'-NHAc and 3'-OH groups of the natural substrate alpha-D-GlcpNAc-PI are critical for recognition by the Trypanosoma brucei GlcNAc-PI de-N-acetylase) [Capes 2014]; 6-(N-acetyl-alpha-D-glucosaminyl)-1-phosphatidyl-1D-myo-inositol + H2O -> 6-(alpha-D-glucosaminyl)-1-phosphatidyl-1D-myo-inositol + acetate [Rashmi 2015]
Substrates and products in Trypanosoma brucei: 6-(N-acetyl-alpha-D-glucosaminyl)-1-phosphatidyl-1D-myo-inositol + H2O -> 6-(alpha-D-glucosaminyl)-1-phosphatidyl-1D-myo-inositol + acetate [Sharma 1997]; 6-(N-butanoyl-alpha-D-glucosaminyl)-1-phosphatidyl-1D-myo-inositol + H2O -> 6-(alpha-D-glucosaminyl)-1-phosphatidyl-1D-myo-inositol + butanoate [Sharma 1997]; 6-(N-hexanoyl-alpha-D-glucosaminyl)-1-phosphatidyl-1D-myo-inositol + H2O -> 6-(alpha-D-glucosaminyl)-1-phosphatidyl-1D-myo-inositol + hexanoate [Sharma 1997]; 6-(N-isobutanoyl-alpha-D-glucosaminyl)-1-phosphatidyl-1D-myo-inositol + H2O -> 6-(alpha-D-glucosaminyl)-1-phosphatidyl-1D-myo-inositol + isobutanoate [Sharma 1997]; 6-(N-pentanoyl-alpha-D-glucosaminyl)-1-phosphatidyl-1D-myo-inositol + H2O -> 6-(alpha-D-glucosaminyl)-1-phosphatidyl-1D-myo-inositol + pentanoate [Sharma 1997]; 6-(N-propionyl-alpha-D-glucosaminyl)-1-phosphatidyl-1D-myo-inositol + H2O -> 6-(alpha-D-glucosaminyl)-1-phosphatidyl-1D-myo-inositol + propionate [Sharma 1997]; substrate specificity in decreasing order: N-acetyl-D-glucosylphosphatidylinositol, N-propionylglucosylphosphatidylinositol, N-butyrylglucosylphosphatidylinositol, N-isobutyrylglucosylphosphatidylinositol, N-pentanoylglucosylphosphatidylinositol, N-hexanoylglucosylphosphatidylinositol, no substrate: mannosylated N-acetyl-D-glucosylphosphatidylinositol-derivatives [Sharma 1997]; structural requirements of substrate, enzyme can act on substrate analogues containing N-acetyl-beta-glucosyl-groups or aromatic N-acyl groups [Smith 2001]; structural requirements of substrate, enzyme can act on analogues containing N-benzoyl-, N-acetyl-D-galactosyl- or N-acetyl-beta-D-glucosyl-groups [Smith 2002]; N-Acetyl-D-glucosaminylphosphatidylinositol + H2O -> D-Glucosaminylphosphatidylinositol + acetate (30°C, pH 7.4, 50 mM KCl, 10 mM dithiothreitol, 0.1 mM 1-chloro-3-tosylamido-7-amino-2-heptanone, 1 microg/ml leupeptin) [Urbaniak 2005]; D-GlcNAc-alpha(1->6)-D-myo-inositol-1-octadecyl phosphate + H2O -> D-GlcN-alpha(1->6)-D-myo-inositol-1-octadecyl phosphate + acetate [Abdelwahab 2012]; N-acetyl-D-glucosaminylphosphatidylinositol + H2O + H2O -> D-glucosaminylphosphatidylinositol + acetate [Abdelwahab 2012]; N-acetyl-D-glucosamine-alpha-(1-6)-D-myo-inositol-1-octadecyl phosphate + H2O -> D-glucosamine-alpha-(1-6)-D-myo-inositol-1-octadecyl phosphate + acetate (synthetic substrate) [Urbaniak 2014]; (1R,2R)-1-O-(2-acetylamino-2-deoxy-alpha-D-glucopyranosyl)-cyclohexanediol 2-(1,2-di-O-hexadecanoyl-sn-glycerol 3-phosphate) + H2O -> ? [Capes 2014]
Substrates and products in Trypanosoma brucei: 1-D-(2-amino-2-deoxy-alpha-D-glucopyranosyl)-myo-inositol 1-(1,2-di-O-hexadecanoyl-sn-glycerol 3-phosphate) + H2O -> ? [Capes 2014]; synthesis of substrate analogues and substrate structure-activity analysis, molecular dynamics simulations, overview. (1R,2R)-1-O-(2-acetylamino-2-deoxy-beta-D-glucopyranosyl)-cyclohexanediol 2-(1,2-di-O-hexadecanoyl-sn-glycerol 3-phosphate) is neither a substrate nor an inhibitor. No recognition and activity with substrate analogues (1R,2R)-2-[(2-amino-2-deoxy-alpha-D-glucopyranosyl)oxy]cyclohexyl octadecyl phosphate, (1R,2R)-2-[(2-amino-2-deoxy-beta-D-glucopyranosyl)oxy]cyclohexyl octadecyl phosphate, (1R,2R)-1-O-(2-amino-2-deoxy-alpha-D-glucopyranosyl)-cyclohexanediol 2-(1,2-di-O-hexadecanoyl-sn-glycerol 3-phosphate), (1R,2R)-1-O-(2-amino-2-deoxy-beta-D-glucopyranosyl)-cyclohexanediol 2-(1,2-di-O-hexadecanoyl-sn-glycerol 3-phosphate), N-(1R,2R)-2-O-(2-amino-2-deoxy-beta-D-glucopyranosyl)-cyclohexyloctadecane-1-sulphonamide, N-(1R,2R)-2-O-(2-amino-2-deoxy-alpha-D-glucopyranosyl)-cyclohexyloctadecane-1-sulphonamide, and triethylammonium trans-2-(2-amino-3-hydroxypropoxy)-cyclohexyl n-octadecyl phosphate, as well as with (1R,2R)-2-[(2-acetylamino-2-deoxy-alpha-D-glucopyranosyl)oxy]cyclohexyl octadecyl phosphate, (1R,2R)-2-[(2-acetamido-2-deoxy-beta-D-glucopyranosyl)oxy]cyclohexyl octadecyl phosphate, (1R,2R)-1-O-(2-acetylamino-2-deoxy-beta-D-glucopyranosyl)-cyclohexanediol 2-(1,2-di-O-hexadecanoyl-sn-glycerol 3-phosphate), N-((1R,2R)-2-[(2-acetamido-2-deoxy-beta-D-glucopyranosyl)oxy]cyclohexyl)octadecane-1-sulfonamide, N-((1R,2R)-2-[(2-acetamido-2-deoxy-alpha-D-glucopyranosyl)oxy]cyclohexyl)octadecane-1-sulfonamide, and N,N-diethylethanaminium (1R,2R)-2-(2-acetamido-3-hydroxypropoxy)cyclohexyl octadecyl phosphate. The requirement for the presence of inositol 2-, 3-, 4-, and 5-OH groups for recognition by the enzyme is nuanced and may depend on the conformational flexibility of the substrate analogue. The glucosamine and the phospholipid moieties are essential for binding and, while the D-myo-inositol residue is the preferred aglycone for recognition by the enzyme, the dispensing of it entirely with a cyclohexanediol group is tolerated by the enzyme [Capes 2014]; N,N-diethylethanaminium 1-D-2-[(2-acetamido-2-deoxy-alpha-D-glucopyranosyl)oxy]-myo-inosityl octadecyl phosphate + H2O -> ? [Capes 2014]; 6-(N-acetyl-alpha-D-glucosaminyl)-1-phosphatidyl-1D-myo-inositol + H2O -> 6-(alpha-D-glucosaminyl)-1-phosphatidyl-1D-myo-inositol + acetate (substrate binding analysis by docking with Zn2+ to the enzyme's active site) [Rashmi 2015]
Metals and ions in Trypanosoma brucei: Co2+ (can replace Zn2+) [Urbaniak 2005]; Cu2+ (can replace Zn2+) [Urbaniak 2005]; Mg2+ (can replace Zn2+) [Urbaniak 2005]; Ni2+ (can replace Zn2+) [Urbaniak 2005]; Zn2+ (essential for activity) [Urbaniak 2005]; Zn2+ (a zinc metalloenzyme) [Abdelwahab 2011, Abdelwahab 2012]; Mn2+ (activates) [Urbaniak 2014, Capes 2014]; Zn2+ (a zinc-metalloenzyme) [Urbaniak 2014]; Zn2+ (a zinc-dependent metalloenzyme) [Capes 2014]; Zn2+ (enzyme contains a zinc binding site, Zn2+ docking) [Rashmi 2015]
Activators (+) in Trypanosoma brucei: a tightly bound divalent metal cation is essential for activity [Urbaniak 2005]
Inhibitors (-) in Trypanosoma brucei: 2-deoxy-2-ureido-D-glucosyl-alpha1-6-D-myo-inositol-1-phosphoryl-sn-1,2-dipalmitoylglycerol (50% inhibition at 8 nM) [Smith 2001]; 2-deoxy-2-ureido-D-glucosyl-beta1-6-D-myo-inositol-1-phosphoryl-sn-1,2-dipalmitoylglycerol (50% inhibition at about 8 nM) [Smith 2001]; 2-deoxy-2-ureido-D-glucosylalpha1-6-D-(2-O-octyl)myo-inositol-1-phosphoryl-sn-1,2-dipalmitoylglycerol (50% inhibition at about 8 nM) [Smith 2001]; N-dimethyl-D-glucosyl-phosphatidylinositol (0.001 mM, complete inhibition) [Smith 2001]; 2-deoxy-2-ureido-D-galactosylalpha1-6-D-myo-inositol-1-phosphoryl-sn-1,2-dipalmitoylglycerol (suicide inhibitor, 50% inihibition at 0.0002 mM) [Smith 2002]; 2-deoxy-2-ureido-D-glucosylbeta1-6-D-myo-inositol-1-phosphoryl-sn-1,2-dipalmitoylglycerol (suicide inhibitor, 50% inihibition at 0.0002 mM) [Smith 2002]; (1R,2R,3S,4R,5R,6R)-2-([2-deoxy-2-[(hydroxycarbamoyl)amino]-alpha-D-glucopyranosyl]oxy)-3,4,5,6-tetrahydroxycyclohexyl octadecyl hydrogen phosphate [Abdelwahab 2011]; (1R,2S,3R,4R,5R)-4-(prop-2-en-1-yl)-6,8-dioxabicyclo[3.2.1]octane-2,3-diyl diacetate [Abdelwahab 2011]; (2R)-3-{[{[(1R,2R,3S,4R,5R,6R)-2-{[2-(carbamoylamino)-2-deoxy-alpha-D-glucopyranosyl]oxy}-3,4,5,6-tetrahydroxycyclohexyl]oxy}(hydroxy)phosphoryl]oxy}propane-1,2-diyl dihexadecanoate [Abdelwahab 2011]; 1,3,4,6-tetra-O-acetyl-2-C-allyl-2-deoxy-alpha-D-glucopyranose [Abdelwahab 2011]; 1,3,4,6-tetra-O-acetyl-2-C-carboxymethyl-2-deoxy-alpha-D-glucopyranose [Abdelwahab 2011]; 1,3,4,6-tetra-O-acetyl-2-deoxy-2-C-formylmethyl-alpha-Dglucopyranose [Abdelwahab 2011]; 1,5-anhydro-2-C-(carboxymethyl N-hydroxyamide)-2-deoxy-D-glucitol [Abdelwahab 2011]; 1,5-anhydro-2-C-carboxymethyl-2-deoxy-D-glucitol [Abdelwahab 2011]; 1,5-anhydro-2-deoxy-2-[2-(hydroxyamino)-2-oxoethyl]-3-O-phenyl-D-glucitol [Abdelwahab 2011]; 1,5-anhydro-3-O-benzoyl-2-C-carboxymethyl-2-deoxy-D-glucitol [Abdelwahab 2011]; 1,5-anhydro-3-O-benzyl-4,6-O-benzylidene-2-(carboxymethyl)-2-deoxy-D-glucitol [Abdelwahab 2011]; 1,5-anhydro-3-O-benzyl-4,6-O-benzylidene-2-[2-[(benzyloxy)amino]-2-oxoethyl]-2-deoxy-D-glucitol [Abdelwahab 2011]; 1,5-anhydro-4,6-O-benzylidene-2-(carboxymethyl)-2-deoxy-D-glucitol [Abdelwahab 2011]; 1,5-anhydro-4,6-O-benzylidene-2-deoxy-2-prop-2-en-1-yl-D-glucitol [Abdelwahab 2011]; 1,5-anhydro-4,6-O-benzylidene-2-[2-[(benzyloxy)amino]-2-oxoethyl]-2-deoxy-D-glucitol [Abdelwahab 2011]; 2-C-carboxymethyl-2-deoxy-D-glucopyranose [Abdelwahab 2011]; phenyl 2-(N-aminocarbonyl)amino-2-deoxy-1-thio-beta-Dglucopyranoside [Abdelwahab 2011]
Inhibitors (-) in Trypanosoma brucei: phenyl 2-amino-2-deoxy-1-thio-beta-D-glucopyranoside [Abdelwahab 2011]; phenyl 2-C-carboxymethyl-2-deoxy-1-thio-alpha-Dglucopyranoside [Abdelwahab 2011]; phenyl 2-C-carboxymethyl-2-deoxy-1-thio-beta-Dglucopyranoside [Abdelwahab 2011]; phenyl 3,4,6-tri-O-acetyl-2-C-allyl-2-deoxy-1-thio-alpha-D-glucopyranoside [Abdelwahab 2011]; phenyl 3,4,6-tri-O-acetyl-2-C-allyl-2-deoxy-1-thio-beta-D-glucopyranoside [Abdelwahab 2011]; phenyl 3,4,6-tri-O-acetyl-2-C-carboxymethyl-2-deoxy-1-thio-alpha-D-glucopyranoside [Abdelwahab 2011]; phenyl 3,4,6-tri-O-acetyl-2-C-carboxymethyl-2-deoxy-1-thio-beta-D-glucopyranoside [Abdelwahab 2011]; phenyl 3,4,6-tri-O-acetyl-2-deoxy-2-C-formylmethyl-1-thio-alpha-D-glucopyranoside [Abdelwahab 2011]; phenyl 3,4,6-tri-O-acetyl-2-deoxy-2-C-formylmethyl-1-thio-beta-D-glucopyranoside [Abdelwahab 2011]; 1,5-anhydro-2-(carboxymethyl)-2-deoxy-D-glucitol [Abdelwahab 2012]; 1,5-anhydro-2-deoxy-2-[2-(hydroxyamino)-2-oxoethyl]-D-glucitol [Abdelwahab 2012]; 1,5-anhydro-3-O-benzyl-2-(carboxymethyl)-2-deoxy-D-glucitol [Abdelwahab 2012]; 1,5-anhydro-3-O-benzyl-2-deoxy-2-[2-(hydroxyamino)-2-oxoethyl]-D-glucitol [Abdelwahab 2012]; 2-(carboxymethyl)-2-deoxy-D-glucopyranose [Abdelwahab 2012]; phenyl 2-(carbamoylamino)-2-deoxy-1-thio-beta-D-glucopyranoside [Abdelwahab 2012]; phenyl 2-(carboxymethyl)-2-deoxy-1-thio-alpha-D-glucopyranoside [Abdelwahab 2012]; triethylammonium 1R,2R-1-O-[2-C-(carboxymethyl N-hydroxyamide)-2-deoxy-beta-D-glucopyranosyl]-cyclohexanediol 2-(n-octadecylphosphate) [Abdelwahab 2012]; 1-acetyl-N-[4-hydroxy-3-(hydroxycarbamoyl)phenyl]piperidine-4-carboxamide (40% inhibition at 1 mM) [Urbaniak 2014]; 1-{1-[3-chloro-5-(trifluoromethyl)pyridin-2-yl]piperidin-4-yl}-2-hydroxyethan-1-one [Urbaniak 2014]; 2-(2,4-dichlorophenoxy)-N-hydroxyacetamide [Urbaniak 2014]; 2-hydroxybenzoic acid (97% inhibition at 1 mM) [Urbaniak 2014]; 3-[3-(4-chlorophenyl)-1,2,4-oxadiazol-5-yl]-N-hydroxypropanamide [Urbaniak 2014]; 4-(2,4-dichlorophenoxy)-N-hydroxybutanamide [Urbaniak 2014]; 4-bromo-N,2-dihydroxybenzamide (86% inhibition at 1 mM) [Urbaniak 2014]; 4-bromo-N-hydroxybenzamide (9.6% inhibition at 1 mM) [Urbaniak 2014]; 5-((tert-butoxycarbonyl)amino)-2-hydroxybenzoic acid [Urbaniak 2014]; 5-amino-N-(benzyloxy)-2-hydroxybenzamide [Urbaniak 2014]; 5-benzamido-N,2-dihydroxybenzamide (96% inhibition at 1 mM) [Urbaniak 2014]; 5-[(cyclohexanecarbonyl)amino]-N,2-dihydroxybenzamide (99% inhibition at 1 mM) [Urbaniak 2014]; inhibitor identification via zinc binding fragment screening, structure activity relationship, hydroxamic acid and 2-OH are essential for potency, substitution is tolerated at the 4- and 5-positions. No inhibition by 2-bromo-N-hydroxybenzamide and 2-amino-N-hydroxybenzamide [Urbaniak 2014]
Inhibitors (-) in Trypanosoma brucei: N,2-dihydroxy-5-(4-methylbenzamido)benzamide (62% inhibition at 1 mM) [Urbaniak 2014]; N,2-dihydroxy-5-(octadecanoylamino)benzamide (25% inhibition at 1 mM) [Urbaniak 2014]; N-hydroxy-N'-(4-methoxyphenyl)urea [Urbaniak 2014]; N-hydroxybenzamide (25% inhibition at 1 mM) [Urbaniak 2014]; N-[4-hydroxy-3-(hydroxycarbamoyl)phenyl]-2H-1,3-benzodioxole-5-carboxamide (86% inhibition at 1 mM) [Urbaniak 2014]; N-[4-hydroxy-3-(hydroxycarbamoyl)phenyl]oxane-4-carboxamide (56% inhibition at 1 mM) [Urbaniak 2014]; N-[4-hydroxy-3-(hydroxycarbamoyl)phenyl][1,1'-biphenyl]-4-carboxamide (75% inhibition at 1 mM) [Urbaniak 2014]; salicylic hydroxamic acid (enzyme inhibitor with high ligand efficiency, proposed mode of action, overview) [Urbaniak 2014]; tert-butyl (3-((benzyloxy)carbamoyl)-4-hydroxyphenyl)carbamate [Urbaniak 2014]; (1R,2R)-1-O-(2-acetylamino-2-deoxy-alpha-D-glucopyranosyl)-cyclohexanediol 2-(1,2-di-O-hexadecanoyl-sn-glycerol 3-phosphate) (competitive) [Capes 2014]; (1R,2R)-1-O-(2-acetylamino-2-deoxy-beta-D-glucopyranosyl)-cyclohexanediol 2-(1,2-di-O-hexadecanoyl-sn-glycerol 3-phosphate) [Capes 2014]; (1R,2R)-1-O-(2-amino-2-deoxy-alpha-D-glucopyranosyl)-cyclohexanediol 2-(1,2-di-O-hexadecanoyl-sn-glycerol 3-phosphate) [Capes 2014]; (1R,2R)-1-O-(2-amino-2-deoxy-beta-D-glucopyranosyl)-cyclohexanediol 2-(1,2-di-O-hexadecanoyl-sn-glycerol 3-phosphate) [Capes 2014]; (1R,2R)-2-((2-deoxy-2-[(hydroxycarbamoyl)amino]-beta-D-glucopyranosyl)oxy)cyclohexyl octadecyl phosphate [Capes 2014]; (1R,2R)-2-[(2-acetamido-2-deoxy-beta-D-glucopyranosyl)oxy]cyclohexyl octadecyl phosphate [Capes 2014]; (1R,2R)-2-[(2-acetylamino-2-deoxy-alpha-D-glucopyranosyl)oxy]cyclohexyl octadecyl phosphate [Capes 2014]; (1R,2R)-2-[(2-amino-2-deoxy-alpha-D-glucopyranosyl)oxy]cyclohexyl octadecyl phosphate [Capes 2014]; (1R,2R)-2-[(2-amino-2-deoxy-beta-D-glucopyranosyl)oxy]cyclohexyl octadecyl phosphate [Capes 2014]; (1R,2R)-1-O-(2-acetylamino-2-deoxy-beta-D-glucopyranosyl)-cyclohexanediol 2-(1,2-di-O-hexadecanoyl-sn-glycerol 3-phosphate) is neither a substrate nor an inhibitor [Capes 2014]; N,N-diethylethanaminium (1R,2R)-2-(2-acetamido-3-hydroxypropoxy)cyclohexyl octadecyl phosphate [Capes 2014]; N,N-diethylethanaminium 1-D-2-[(2-acetamido-2-deoxy-alpha-D-glucopyranosyl)oxy]-myo-inosityl octadecyl phosphate [Capes 2014]; N-((1R,2R)-2-[(2-acetamido-2-deoxy-alpha-D-glucopyranosyl)oxy]cyclohexyl)octadecane-1-sulfonamide [Capes 2014]; N-((1R,2R)-2-[(2-acetamido-2-deoxy-beta-D-glucopyranosyl)oxy]cyclohexyl)octadecane-1-sulfonamide [Capes 2014]
Inhibitors (-) in Trypanosoma brucei: N-(1R,2R)-2-O-(2-amino-2-deoxy-alpha-D-glucopyranosyl)-cyclohexyloctadecane-1-sulphonamide [Capes 2014]; N-(1R,2R)-2-O-(2-amino-2-deoxy-beta-D-glucopyranosyl)-cyclohexyloctadecane-1-sulphonamide [Capes 2014]; triethylammonium trans-2-(2-amino-3-hydroxypropoxy)-cyclohexyl n-octadecyl phosphate [Capes 2014]; ethambutol (docking study, the effective enzyme inhibitor may be useful in the treatment of African sleeping sickness) [Rashmi 2015]; metaraminol (docking study, the effective enzyme inhibitor may be useful in the treatment of African sleeping sickness) [Rashmi 2015]; inhibitor search by structural based virtual screening (SBVS), molecular modeling, and docking study, overview [Rashmi 2015]
IC50 in Trypanosoma brucei: 0.019 mM for triethylammonium 1R,2R-1-O-[2-C-(carboxymethyl N-hydroxyamide)-2-deoxy-beta-D-glucopyranosyl]-cyclohexanediol 2-(n-octadecylphosphate) (in 50 mM Na-HEPES pH 7.4, 25 mM KCl, 0.1 mM Tos-LysCH2Cl and 0.001 mg/ml leupeptin, at 30°C) [Abdelwahab 2012]; 0.1 mM for phenyl 2-(carboxymethyl)-2-deoxy-1-thio-alpha-D-glucopyranoside (in 50 mM Na-HEPES pH 7.4, 25 mM KCl, 0.1 mM Tos-LysCH2Cl and 0.001 mg/ml leupeptin, at 30°C) [Abdelwahab 2012]; 0.29 mM for 1,5-anhydro-3-O-benzyl-2-(carboxymethyl)-2-deoxy-D-glucitol (in 50 mM Na-HEPES pH 7.4, 25 mM KCl, 0.1 mM Tos-LysCH2Cl and 0.001 mg/ml leupeptin, at 30°C) [Abdelwahab 2012]; 0.3 mM for 2-(carboxymethyl)-2-deoxy-D-glucopyranose (in 50 mM Na-HEPES pH 7.4, 25 mM KCl, 0.1 mM Tos-LysCH2Cl and 0.001 mg/ml leupeptin, at 30°C) [Abdelwahab 2012]; 1.5 mM for 1,5-anhydro-3-O-benzyl-2-deoxy-2-[2-(hydroxyamino)-2-oxoethyl]-D-glucitol (in 50 mM Na-HEPES pH 7.4, 25 mM KCl, 0.1 mM Tos-LysCH2Cl and 0.001 mg/ml leupeptin, at 30°C) [Abdelwahab 2012]; 10 mM for phenyl 2-(carboxymethyl)-2-deoxy-1-thio-alpha-D-glucopyranoside (IC50 above 10 mM, in 50 mM Na-HEPES pH 7.4, 25 mM KCl, 0.1 mM Tos-LysCH2Cl and 0.001 mg/ml leupeptin, at 30°C) [Abdelwahab 2012]; 10 mM for 1,5-anhydro-2-(carboxymethyl)-2-deoxy-D-glucitol (IC50 above 10 mM, in 50 mM Na-HEPES pH 7.4, 25 mM KCl, 0.1 mM Tos-LysCH2Cl and 0.001 mg/ml leupeptin, at 30°C) [Abdelwahab 2012]; 10 mM for 1,5-anhydro-2-deoxy-2-[2-(hydroxyamino)-2-oxoethyl]-D-glucitol (IC50 above 10 mM, in 50 mM Na-HEPES pH 7.4, 25 mM KCl, 0.1 mM Tos-LysCH2Cl and 0.001 mg/ml leupeptin, at 30°C) [Abdelwahab 2012]; 10 mM for phenyl 2-(carbamoylamino)-2-deoxy-1-thio-beta-D-glucopyranoside (IC50 above 10 mM, in 50 mM Na-HEPES pH 7.4, 25 mM KCl, 0.1 mM Tos-LysCH2Cl and 0.001 mg/ml leupeptin, at 30°C) [Abdelwahab 2012]; 0.063 mM for salicylic hydroxamic acid (pH 8.0, 37°C) [Urbaniak 2014]
Function in Trypanosoma brucei: metabolism (the enzyme is responsible for the second step in the glycosylphosphatidylinositol biosynthetic pathway of Trypanosoma brucei, which is a prerequisite for all subsequent steps in the pathway) [Capes 2014]; evolution (the predicted active site residues of the GPI domain are ultra-conserved for the Trypanosomatidae family. Structure comparions at the primary, secondary and tertiary level by alignment) [Rashmi 2015]; metabolism (the enzyme catalyses the second step of glycosylphosphatidylinositol biosynthesis in Trypanosoma brucei) [Rashmi 2015]; GlcNAc-PI de-N-acetylase has a conserved GPI domain, which is responsible for the functionality of this enzyme, three-dimensional enzyme structure modeling and ligand modelling, overview. The predicted active site residues are His41, Pro42, Asp43, Asp44, Met47, Phe48, Ser74, Arg80, His103, Val144, Ser145, His147 and His150. Two hydrogen bond acceptors and four hydrogen bond donors are found in the modelled pharmacophore [Rashmi 2015]; physiological function (Trypanosoma brucei is a protozoan that causes African sleeping sickness in humans. Many glycoconjugate compounds are present on the entire cell surface of Trypanosoma brucei to control the infectivity and survival of this pathogen. These glycoconjugates are anchored to the plasma membrane with the help of glycosyl phosphatidyl inositol (GPI) anchors. This type of anchor is much more common in protozoans than in other eukaryotes. The second step of glycosyl phosphatidyl inositol (GPI) anchor biosynthesis is catalyzed by an enzyme, which is GlcNAc-PI de-N-acetylase. GlcNAc-PI de-N-acetylase has a conserved GPI domain, which is responsible for the functionality of this enzyme) [Rashmi 2015]
Localisation in Trypanosoma brucei: membrane [Urbaniak 2005]
Subunits in Trypanosoma brucei: domain determination and protein structure homology modelling using ten templates by different threading programs [Rashmi 2015]
pH optimum in Trypanosoma brucei: 8 (assay at) [Urbaniak 2014, Capes 2014]
Temperature optimum in Trypanosoma brucei: 37 °C (assay at) [Urbaniak 2014, Capes 2014]
Cloning in Trypanosoma brucei: expressed in Escherichia coli BL21(DE3) cells [Abdelwahab 2012]; recombinant expression of the GST-tagged enzyme in CHO MS2S cells that are defective de-N-acetylase and express the GPI anchored human CD55 [Urbaniak 2014]; sequence comparisons [Rashmi 2015]
Application in Trypanosoma brucei: medicine (comparison of substrate specificity of human and parasite enzyme) [Smith 2001]; drug development (the enzyme is a target in the treatment of African sleeping sickness) [Rashmi 2015]
Reaction and mechanism in Entamoeba histolytica: 6-(N-acetyl-alpha-D-glucosaminyl)-1-phosphatidyl-1D-myo-inositol + H2O = 6-(alpha-D-glucosaminyl)-1-phosphatidyl-1D-myo-inositol + acetate (a general acid-base pair catalytic mechanism that involves enzyme residues Asp46 and His140) [Ashraf 2013]
Natural substrates and products in Entamoeba histolytica: N-Acetyl-D-glucosaminylphosphatidylinositol + H2O -> D-Glucosaminylphosphatidylinositol + acetate [Ashraf 2011]; 6-(N-acetyl-alpha-D-glucosaminyl)-1-phosphatidyl-1D-myo-inositol + H2O -> 6-(alpha-D-glucosaminyl)-1-phosphatidyl-1D-myo-inositol + acetate [Ashraf 2013]
Substrates and products in Entamoeba histolytica: N-Acetyl-D-glucosaminylphosphatidylinositol + H2O -> D-Glucosaminylphosphatidylinositol + acetate [Vats 2005]
Metals and ions in Entamoeba histolytica: Co2+ (the de-N-acetylase activity of the cyctoplasmic domain MBPEhDELTATMPIG-L is 2fold higher in the presence of 5 mM Co2+) [Ashraf 2011]; Mg2+ (the de-N-acetylase activity of the cyctoplasmic domain MBPEhDELTATMPIG-L is 2fold higher in the presence of 5 mM Mg2+) [Ashraf 2011]; Mn2+ (the de-N-acetylase activity of the cyctoplasmic domain MBPEhDELTATMPIG-L is 2fold higher in the presence of 5 mM Mn2+) [Ashraf 2011]; 5 mM Zn2+ does not stimulate the de-N-acetylase activity of the cyctoplasmic domain MBPEhDELTATMPIG-L [Ashraf 2011]; the protein is active even in the absence of metal. The metal ion does not directly participate in ligand binding or recognition but is important for the catalytic efficiency of the enzymatic site [Ashraf 2011]; Mg2+ (stimulates) [Ashraf 2013]; Mn2+ (stimulates, binding of Mn2+ to the isolated cytoplasmic catalytic domain of the enzyme results in a significant alteration in the global conformation of the protein) [Ashraf 2013]; the enzyme exhibits a novel metal-independent albeit metal-stimulated activity [Ashraf 2013]
Inhibitors (-) in Entamoeba histolytica: treatment with EDTA consistently causes up to 2% reduction in activity, the activity is not significantly affected by treatment with 1,10-phenanthroline [Ashraf 2011]
KM in Entamoeba histolytica: 0.00195 mM for N-acetyl-D-glucosaminylphosphatidylinositol (in the absence of metal ions, in 50 mM acetate buffer at pH 5.5 and 37°C) [Ashraf 2011]; 0.00205 mM for N-acetyl-D-glucosaminylphosphatidylinositol (in the presence of 5 mM Mn2+, in 50 mM acetate buffer at pH 5.5 and 37°C) [Ashraf 2011]; 0.00137 mM for 6-(N-acetyl-alpha-D-glucosaminyl)-1-phosphatidyl-1D-myo-inositol (pH 5.5, 37°C, recombinant mutant H140A cytoplasmic catalytic domain, metal added) [Ashraf 2013]; 0.0016 mM for 6-(N-acetyl-alpha-D-glucosaminyl)-1-phosphatidyl-1D-myo-inositol (pH 5.5, 37°C, recombinant mutant H140A cytoplasmic catalytic domain, no metal added) [Ashraf 2013]; 0.00182 mM for 6-(N-acetyl-alpha-D-glucosaminyl)-1-phosphatidyl-1D-myo-inositol (pH 5.5, 37°C, recombinant mutant D46A cytoplasmic catalytic domain, no metal added) [Ashraf 2013]; 0.00195 mM for 6-(N-acetyl-alpha-D-glucosaminyl)-1-phosphatidyl-1D-myo-inositol (pH 5.5, 37°C, recombinant mutant D46A cytoplasmic catalytic domain, metal added) [Ashraf 2013]; 0.00195 mM for 6-(N-acetyl-alpha-D-glucosaminyl)-1-phosphatidyl-1D-myo-inositol (pH 5.5, 37°C, recombinant wild-type cytoplasmic catalytic domain, no metal added) [Ashraf 2013]; 0.00199 mM for 6-(N-acetyl-alpha-D-glucosaminyl)-1-phosphatidyl-1D-myo-inositol (pH 5.5, 37°C, recombinant mutant H43A cytoplasmic catalytic domain, no metal added) [Ashraf 2013]; 0.00209 mM for 6-(N-acetyl-alpha-D-glucosaminyl)-1-phosphatidyl-1D-myo-inositol (pH 5.5, 37°C, recombinant wild-type cytoplasmic catalytic domain, metal added) [Ashraf 2013]; 0.00263 mM for 6-(N-acetyl-alpha-D-glucosaminyl)-1-phosphatidyl-1D-myo-inositol (pH 5.5, 37°C, recombinant mutant H43A cytoplasmic catalytic domain, metal added) [Ashraf 2013]
Function in Entamoeba histolytica: metabolism (the enzyme functions at the second step of GPI anchor biosynthesis, converting N-acetylglucosaminylphosphatidylinositol to glucosaminylphosphatidylinositol. This step is conserved in the GPI biosynthesis pathway) [Ashraf 2013]; residues Asp46 and His140 of the enzyme are important for catalysis [Ashraf 2013]
Localisation in Entamoeba histolytica: membrane [Vats 2005]
Source tissue in Entamoeba histolytica: trophozoite [Vats 2005]
Variants in Entamoeba histolytica: D102A (site-directed mutagenesis of the isolated cytoplasmic catalytic domain, the mutant is active in absence of metal ions, but well stimulated by metal ions) [Ashraf 2013]; D133A (site-directed mutagenesis of the isolated cytoplasmic catalytic domain, the mutant is active in absence of metal ions, but well stimulated by metal ions) [Ashraf 2013]; D45A (site-directed mutagenesis of the isolated cytoplasmic catalytic domain, the mutant is active in absence of metal ions, but well stimulated by metal ions) [Ashraf 2013]; D46A (site-directed mutagenesis of the isolated cytoplasmic catalytic domain, the mutant is only slightly active in absence of metal ions and not stimulated by metal ions) [Ashraf 2013]; D47A (site-directed mutagenesis of the isolated cytoplasmic catalytic domain, the mutant is only slightly active in absence of metal ions, but well stimulated by metal ions) [Ashraf 2013]; E79A (site-directed mutagenesis of the isolated cytoplasmic catalytic domain, the mutant is active in absence of metal ions, but well stimulated by metal ions) [Ashraf 2013]; H140A (site-directed mutagenesis of the isolated cytoplasmic catalytic domain, the mutant is only slightly active in absence of metal ions and not stimulated by metal ions) [Ashraf 2013]; H143A (site-directed mutagenesis of the isolated cytoplasmic catalytic domain, the mutant is only slightly active in absence of metal ions, but well stimulated by metal ions) [Ashraf 2013]; H43A (site-directed mutagenesis of the isolated cytoplasmic catalytic domain, the mutant is only slightly active in absence of metal ions, but well stimulated by metal ions) [Ashraf 2013]; comparison of secondary conformation of the mutant proteins, overview [Ashraf 2013]
Subunits in Entamoeba histolytica: x * 66000, cytoplasmic domain MBPEhDELTATMPIG-L, SDS-PAGE [Ashraf 2011]
Molecular weight in Entamoeba histolytica: 27000 Da (monomer, predicted from amino acid sequence) [Vats 2005]; 66000 Da (x * 66000, cytoplasmic domain MBPEhDELTATMPIG-L, SDS-PAGE) [Ashraf 2011]
pH optimum in Entamoeba histolytica: 5.5 [Ashraf 2011]; 5.5 (assay at) [Ashraf 2013]
Temperature optimum in Entamoeba histolytica: 37 °C (assay at) [Ashraf 2013]
Cloning in Entamoeba histolytica: the cytoplasmic domain MBPEhDELTATMPIG-L is expressed in Escherichia coli [Ashraf 2011]; recombinant expression of wild-type and mutant N-terminally MBP-tagged cytoplasmic catalytic domains in Escherichia coli strain TB1 [Ashraf 2013]
Purification in Entamoeba histolytica: recombinant N-terminally wild-type and mutant MBP-tagged cytoplasmic catalytic domains from Escherichia coli strain TB1 by amylose affinity chromatography and removal of the tag, although the MBP tag does not significantly alter the activity of the enzyme [Ashraf 2013]

Enzyme: EC 3.5.1.89: N-acetylglucosaminylphosphatidylinositol deacetylase.
Class: Hydrolases > Acting on carbon-nitrogen bonds, other than peptide bonds > In linear amides
Synonyms: 2-acetamido-2-deoxy-alpha-D-glucopyranosyl-(1->6)-phosphatidylinositol de-N-acetylase, Acetylglucosaminylphosphatidylinositol deacetylase, alpha-D-GlcpNAc-PI de-N-acetylase, Deacetylase, acetylglucosaminylphosphatidylinositol, deNAc, EC 3.1.1.69, GlcNAc-phosphatidylinositol deacetylase, GlcNAc-PI de-N-acetylase, GlcNAc-PI deacetylase, GlcNAc-PI-de-N-acetylase, GlcNAc-PI-deacetylase, GPI, N-acetyl-D-glucosaminylphosphatidylinositol de-N-acetylase, N-acetylglucosamine-phosphatidylinositolde-N-acetylase, N-acetylglucosaminyl phosphatidylinositol de-N-acetylase, N-Acetylglucosaminylphosphatidylinositol de-N-acetylase, N-acetylglucosaminylphosphatidylinositol deacetylase, PIG-L, PIG-L protein, TbGPI12
KEGG pathways: Glycosylphosphatidylinositol (GPI)-anchor biosynthesis
Protein in Trypanosoma brucei: studied in [Sharma 1997, Smith 2001, Smith 2002, Urbaniak 2008, Abdelwahab 2011, Urbaniak 2014, Capes 2014]; Tb11.01.3900 (Q382X3) [Urbaniak 2005]; variant MITat1.4 [Abdelwahab 2012]; GPI12 (Q8I8A5) [Rashmi 2015]
Names used in Trypanosoma brucei: GlcNAc-PI de-N-acetylase [Urbaniak 2005, Urbaniak 2008, Abdelwahab 2012, Urbaniak 2014, Capes 2014, Rashmi 2015]; N-acetyl-D-glucosaminylphosphatidylinositol de-N-acetylase [Urbaniak 2005, Urbaniak 2008]; 2-acetamido-2-deoxy-alpha-D-glucopyranosyl-(1->6)-phosphatidylinositol de-N-acetylase [Abdelwahab 2011]; alpha-D-GlcpNAc-PI de-N-acetylase [Abdelwahab 2011]; deNAc [Abdelwahab 2012]; N-acetylglucosamine-phosphatidylinositolde-N-acetylase [Abdelwahab 2012]; GPI [Urbaniak 2014]; TbGPI12 [Urbaniak 2014]; GPI12 [Rashmi 2015]
Protein in Entamoeba histolytica: clone 6 [Vats 2005]; studied in [Ashraf 2011]; EHI_015270 (C4M0W5) [Ashraf 2013]
Names used in Entamoeba histolytica: GlcNAc-phosphatidylinositol deacetylase [Vats 2005]; GlcNAc-PI-deacetylase [Vats 2005]; GlcNAc-PI-de-N-acetylase [Ashraf 2011]; N-acetyl-D-glucosaminylphosphatidylinositol de-N-acetylase [Ashraf 2011, Ashraf 2013]; PIG-L protein [Ashraf 2011]; PIG-L [Ashraf 2013]

References:
[Sharma 1997] Sharma, D.K.; Smith, T.K.; Crossman, A.; Brimacombe, J.S.; Ferguson, M.A.J. Substrate specificity of the N-acetylglucosaminyl-phosphatidylinositol de-N-acetylase of glycosylphosphatidylinositol membrane anchor biosynthesis in African trypanosomes and human cells (1997), Biochem. J., 328, 171-177.
[Smith 2001] Smith, T.K.; Crossman, A.; Borissow, C.N.; Paterson, M.J.; Dix, A.; Brimacombe, J.S.; Ferguson, M.A.J. Specificity of GlcNAc-PI de-N-acetylase of GPI biosynthesis and synthesis of parasite-specific suicide substrate inhibitors (2001), EMBO J., 20, 3322-3332.
[Smith 2002] Smith, T.K.; Crossman, A.; Paterson, M.J.; Borissow, C.N.; Brimacombe, J.S.; Ferguson, M.A.J. Specificities of enzymes of glycosylphosphatidylinositol biosynthesis in Trypanosoma brucei and HeLa Cells (2002), J. Biol. Chem., 277, 37147-37153.
[Vats 2005] Vats, D.; Vishwakarma, R.A.; Bhattacharya, S.; Bhattacharya, A. Reduction of cell surface glycosylphosphatidylinositol conjugates in Entamoeba histolytica by antisense blocking of E. histolytica GlcNAc-phosphatidylinositol deacetylase expression: effect on cell proliferation, endocytosis, and adhesion to target cells (2005), Infect. Immun., 73, 8381-8392.
[Urbaniak 2005] Urbaniak, M.D.; Crossman, A.; Chang, T.; Smith, T.K.; van Aalten, D.M.; Ferguson, M.A. The N-acetyl-D-glucosaminylphosphatidylinositol De-N-acetylase of glycosylphosphatidylinositol biosynthesis is a zinc metalloenzyme (2005), J. Biol. Chem., 280, 22831-22838.
[Urbaniak 2008] Urbaniak, M.D.; Crossman, A.; Ferguson, M.A. Probing Trypanosoma brucei glycosylphosphatidylinositol biosynthesis using novel precursor-analogues (2008), Chem. Biol. Drug Des., 72, 127-132.
[Abdelwahab 2011] Abdelwahab, N.Z.; Urbaniak, M.D.; Ferguson, M.A.; Crossman, A.T. Synthesis of potential metal-binding group compounds to examine the zinc dependency of the GPI de-N-acetylase metalloenzyme in Trypanosoma brucei (2011), Carbohydr. Res., 346, 708-714.
[Abdelwahab 2012] Abdelwahab, N.Z.; Crossman, A.T.; Sullivan, L.; Ferguson, M.A.; Urbaniak, M.D. Inhibitors incorporating zinc-binding groups target the GlcNAc-PI de-N-acetylase in Trypanosoma brucei, the causative agent of African sleeping sickness (2012), Chem. Biol. Drug Des., 79, 270-278.
[Ashraf 2011] Ashraf, M.; Yadav, B.; Perinthottathil, S.; Kumar, K.S.; Vats, D.; Muthuswami, R.; Komath, S.S. N-Acetyl-D-glucosaminylphosphatidylinositol de-N-acetylase from Entamoeba histolytica: metal alters catalytic rates but not substrate affinity (2011), J. Biol. Chem., 286, 2543-2549.
[Urbaniak 2014] Urbaniak, M.D.; Capes, A.S.; Crossman, A.; ONeill, S.; Thompson, S.; Gilbert, I.H.; Ferguson, M.A. Fragment screening reveals salicylic hydroxamic acid as an inhibitor of Trypanosoma brucei GPI GlcNAc-PI de-N-acetylase (2014), Carbohydr. Res., 387, 54-58.
[Ashraf 2013] Ashraf, M.; Sreejith, P.; Yadav, U.; Komath, S.S. Catalysis by N-acetyl-D-glucosaminylphosphatidylinositol de-N-acetylase (PIG-L) from Entamoeba histolytica: new roles for conserved residues (2013), J. Biol. Chem., 288, 7590-7595.
[Capes 2014] Capes, A.S.; Crossman, A.; Urbaniak, M.D.; Gilbert, S.H.; Ferguson, M.A.; Gilbert, I.H. Probing the substrate specificity of Trypanosoma brucei GlcNAc-PI de-N-acetylase with synthetic substrate analogues (2014), Org. Biomol. Chem., 12, 1919-1934.
[Rashmi 2015] Rashmi, M.; Swati, D. In silico drug re-purposing against African sleeping sickness using GlcNAc-PI de-N-acetylase as an experimental target (2015), Comput. Biol. Chem., 59, 87-94 .